(Cym)3
KEGG glycan G09656

[Properties]
Mass: 450.5
Composition: (Cym)3

[Cross-references]
CCSD
GlyTouCan: G38167BY
JCGGDB: JCGG-STR014860
